oprd1b (ZFIN:ZDB-GENE-030131-8473)
Organism: Danio rerio
Type: Gene Ontology causal activity model

Annotated activities:
- oprd1b has G protein-coupled enkephalin receptor activity [direct assay: PMID 28284867]
- oprd1b acts causally upstream of or within G protein-coupled opioid receptor signaling pathway [direct assay: PMID 17170080]
- oprd1b has morphine receptor activity [direct assay: PMID 28284867]
Other statements:
- oprd1b (located in plasma membrane) [direct assay: PMID 28284867]